ptgs2b (ZFIN:ZDB-GENE-041014-323)
Organism: Danio rerio
Type: Gene Ontology causal activity model

Annotated activities:
- ptgs2b acts causally upstream of or within cellular response to phorbol 13-acetate 12-myristate [direct assay: PMID 17112475]
- ptgs2b has peroxidase activity [direct assay: PMID 17112475]